# Gpr4
Organism: Mus musculus
Protein name: G protein-coupled receptor 4

Ligands in cell-cell communication lists:
- Agt (Angiotensinogen): listed by NicheNet v1; predicted
- Avp (Vasopressin-neurophysin 2-copeptin): listed by NicheNet v1; predicted
- Cck (Cholecystokinin): listed by NicheNet v1; predicted
- Edn1 (Endothelin-1): listed by NicheNet v1; predicted
- Edn2 (Endothelin-2): listed by NicheNet v1; predicted
- Edn3 (Endothelin-3): listed by NicheNet v1; predicted
- F2 (Prothrombin): listed by NicheNet v1; predicted
- Gast (Gastrin): listed by NicheNet v1; predicted
- Gcg (Pro-glucagon): listed by NicheNet v1; predicted
- Ghrl (Appetite-regulating hormone): listed by NicheNet v1; predicted
- Gnrh1 (Progonadoliberin-1): listed by NicheNet v1; predicted
- Grp (Gastrin-releasing peptide): listed by NicheNet v1; predicted
- Hcrt (Hypocretin neuropeptide precursor): listed by NicheNet v1; predicted
- Nmb (Neuromedin-B): listed by NicheNet v1; predicted
- Npff (Pro-FMRFamide-related neuropeptide FF): listed by NicheNet v1; predicted
- Nts (Neurotensin/neuromedin N): listed by NicheNet v1; predicted
- Oxt (Oxytocin-neurophysin 1): listed by NicheNet v1; predicted
- Pmch (Pro-MCH): listed by NicheNet v1; predicted
- Prok1 (Prokineticin-1): listed by NicheNet v1; predicted
- Qrfp (Orexigenic neuropeptide QRFP): listed by NicheNet v1; predicted
- Saa1 (Serum amyloid A-1 protein): listed by NicheNet v1; predicted
- Trh (Pro-thyrotropin-releasing hormone): listed by NicheNet v1; predicted
- Uts2 (Urotensin-2): listed by NicheNet v1; predicted
- Uts2b (Urotensin-2B): listed by NicheNet v1; predicted
- Xcl1 (Lymphotactin): listed by NicheNet v1; predicted